Organism: Escherichia coli K-12 MG1655
Source: ECMDB

## Reactions of these enzymes among the pathway's metabolites
1. L-Cysteine + Water => Pyruvic acid + Ammonia + Hydrogen sulfide + Hydrogen ion; enzyme: Protein malY (malY)
2. L-Methionine + Water + Adenosine triphosphate => Phosphate + Pyrophosphate; enzyme: S-adenosylmethionine synthase (metK)
3. Adenosine triphosphate + Hydrogen ion + Sulfate => Adenosine phosphosulfate + Pyrophosphate; enzyme: Sulfate adenylyltransferase subunit 1 (cysN), Sulfate adenylyltransferase subunit 2 (cysD)

## Proteins
5-methyltetrahydropteroyltriglutamate--homocysteine methyltransferase (metE, b3829, P25665); Adenylyl-sulfate kinase (cysC, b2750, P0A6J1); Cystathionine beta-lyase metC (metC, b3008, P06721); Cystathionine gamma-synthase (metB, b3939, P00935); Cysteine desulfurase_ (sufS, b1680, P77444); Cysteine synthase A (cysK, b2414, P0ABK5); Cysteine synthase B (cysM, b2421, P16703); Gamma-glutamyltranspeptidase (ggt, b3447, P18956); L-seryl-tRNA(Sec) selenium transferase (selA, b3591, P0A821); Methionine synthase (metH, b4019, P13009); Methionyl-tRNA synthetase (metG, b2114, P00959); Probable dimethyl sulfoxide reductase chain ynfF (ynfF, b1588, P77783); Probable hypoxanthine oxidase XdhD (xdhD, b2881, Q46814); Protein malY (malY, b1622, P23256); Putative dimethyl sulfoxide reductase chain ynfE (ynfE, b1587, P77374); S-adenosylmethionine synthase (metK, b2942, P0A817); Selenide, water dikinase (selD, b1764, P16456); Sulfate adenylyltransferase subunit 1 (cysN, b2751, P23845); Sulfate adenylyltransferase subunit 2 (cysD, b2752, P21156); Thioredoxin reductase (trxB, b0888, P0A9P4); Uncharacterized protein YgfK (ygfK, b2878, Q46811); Uncharacterized protein YgfM (ygfM, b2880, P64557)

## Metabolites
2-Aminoacrylic acid; 2-Iminopropanoate; 5-Methyltetrahydrofolic acid; 5-Methyltetrahydropteroyltri-L-glutamic acid; ADP; Acetic acid; Adenosine monophosphate; Adenosine phosphosulfate; Adenosine triphosphate; Adenylylselenate; Ammonia; Hydrogen ion; Hydrogen selenide; Hydrogen sulfide; L-Alanine; L-Cystathionine; L-Cysteine; L-Homocysteine; L-Methionine; NADP; NADPH; O-Acetylserine; O-Succinyl-L-homoserine; Phosphate; Phosphoadenosine phosphosulfate; Phosphoroselenoic acid; Pyrophosphate; Pyruvic acid; S-Adenosylmethionine; Se-Methylselenocysteine; Selenate; Selenite; Selenocystathionine; Selenocysteine; Selenohomocysteine; Succinic acid; Sulfate; Tetrahydrofolic acid; Tetrahydropteroyltri-L-glutamic acid; Thioredoxin; Water; gamma-Glutamyl-Se-methylselenocysteine

Pathway: Selenoamino acid metabolism (ec00450)